Reaction class: C1b-C1b:N1a+*-*+O1a:C1b-C1y; C1b-C1y:*-C1y:C1b+C1b-C1b+C1x; C1b-C1y:N1a+*+*-*+C1y+N1y:C1b-C1x; N1b-N1y:*-C1y:C1b+C1b-C1x+C1x
KEGG reaction class RC01630 (atom-type changes at the reaction centre, the different atoms and the matched atoms)

[Substrate-product pairs]
* sym-Homospermidine / Trachelanthamidine

[Reactions]
* sym-Homospermidine <=> Trachelanthamidine (R06724)

[Pathways]
* Tropane, piperidine and pyridine alkaloid biosynthesis (rn00960)
* Biosynthesis of secondary metabolites (rn01110)
